Operon: pflA
Organism: Escherichia coli K-12 MG1655
Source: RegulonDB 14.5
Location: 950340-951080, reverse strand
Promoter sequences: the transcription start is the capital letter

Genes in order:
1. pflA (b0902): pyruvate formate-lyase activating enzyme

Transcription units:
- pflA, from promoter pflAp (sigma70), start -74 from pflA, sequence gggccttttttagcgcgagagccttttttgtcagctatctatactttaaggtgactgccaAaacagactcgacgtagcctt; ends at a mapped terminator. Strong evidence, PMID 2192229, 23274360.
